TNS3
Type: protein
Organism: Homo sapiens
Identifier: Q68CZ2
Protein name: Tensin-3

Curated causal relations that act on it:
SRC (Proto-oncogene tyrosine-protein kinase Src) up-regulates TNS3 by phosphorylation at Tyr1173 (QDTSKFWyKADISRE), Tyr1206 (SHSFRGAyGLAMKVA), Tyr1256 (KGCSNEPyFGSLTAL).
  Evidence (PMID 19732724; Homo sapiens, breast cancer cell, lung cancer cell, melanoma cell): Tyrosines in the sh2 domain contribute to the biological activity of tensin-3, and phosphorylation of these tyrosines can regulate ligand binding. tensin-3 is a src substrate
  Evidence (PMID 19732724; Homo sapiens, breast cancer cell, lung cancer cell, melanoma cell): Although sh2 domains have not been reported previously to be phosphorylated, the tensin-3 sh2 domain is a physiologic substrate for src. Tyrosines in the sh2 domain contribute to the biological activity of tensin-3, and phosphorylation of these tyrosines can regulate ligand binding.